Reaction: PMF [side 1] + Glycyl-Valyl-Histidine [side 1] = PMF [side 2] + Glycyl-Valyl-Histidine [side 2]
Mass and charge balanced. Transport between compartments.

The same reaction in each source database:
- BiGG: H+ [cytosol] + Glycyl-Valyl-Histidine [cytosol] = H+ [extracellular] + Glycyl-Valyl-Histidine [extracellular]
- VMH: h [extracellular] + Glycyl-Valyl-Histidine [extracellular] => h [cytosol] + Glycyl-Valyl-Histidine [cytosol]

Names: Transport of GlyValHis, Extracellular

Source identifiers: BiGG GLYVALHISt, VMH GLYVALHISt
MetaNetX MNXR157891
